Possible Homo sapiens genes, matched automatically to the figure's text: CHD3, AGR3, FOXL1, DDX5, PDPN, NF1

Caption: Involvement of EMR2 in Wnt/β-catenin signaling pathway. EMR2: Epidermal growth factor module-containing mucin like receptor 2. DDX5: DEAD box protein 5. CHD3: Chromodomain-helicase-DNA-binding protein 3. AGR3: Anterior gradient protein 3. FOXL1: Forkhead box protein L1. NF1: neurofibromatosis type 1. YBX: Y-box protein. PDPN: podoplanin gene
Paper: Research Progress of EMR2 Receptor Function in Glioma and its Potential Application as Therapeutic Target
. IULIANA MIHAELA BUZATU, et al. Curr Health Sci J. 2024;50(4). PMC11936079, F3
Pathway figure: Involvement of EMR2 in Wnt/Beta-catenin signaling pathway
